Pathway figure: Complementation of ROS scavenging secondary metabolites with enzymatic antioxidant defense system augments redox-regulation property under salinity stress in rice
Paper: Complementation of ROS scavenging secondary metabolites with enzymatic antioxidant defense system augments redox-regulation property under salinity stress in rice. Nabanita Banik, et al. Physiol Mol Biol Plants. 2020 Aug;26(8):1623-1633. PMC7415070, F6

Caption: Biosynthetic pathway of important redox-sensitive flavonoids and phenolic acids studied for the experimental rice cultivars raised from PISS highlighting differential utilization of cinnamic acid and chalcone synthase-related polyphenolic compound biosynthesis for the experimental rice cultivars (Cultivars Patnai & IR29). Color intensity within blocks under individual phenolic compounds represents their relative abundance
